Pathway figure: Activation of the KEAP1-NRF2 and HSF1 pathways by electrophilic lipoxidation products
Paper: Regulation of stress signaling pathways by protein lipoxidation. Tommi Patinen, et al. Redox Biol. 2019 May;23:101114. PMC6859545, F1

Caption: Activation of the KEAP1-NRF2 and HSF1 pathways by electrophilic lipoxidation products. To survive, cells have developed an intricate set of stress signaling pathways that are activated by endogenous or exogenous signals . Central to these defenses are the KEAP1-NRF2 and HSF1 pathways that together regulate hundreds of genes via binding to antioxidant response and heat shock elements, respectively , . A) The main signaling proteins of KEAP1-NRF2 pathway are the transcription factor NRF2 and its negative regulator protein KEAP1, which is a cullin-3 (CUL3)-RING ubiquitin ligase adaptor/scaffold protein enabling rapid proteasomal degradation of NRF2 during unstressed conditions. NRF2 is bound by the BTB domains of the KEAP1 dimer via DLG and ETGE motifs residing in NRF2 Neh2 domain. During the activation by e.g. lipid-derived electrophiles, the proteasomal degradation machinery is disrupted and de novo synthetized NRF2 is free to enter the nucleus to heterodimerize with the members of the musculoaponeurotic fibrosarcoma oncogene homolog protein family (sMAF) and drive the expression of cytoprotective genes . SH; Sulfhydryl group of free cysteine residue, Ub; Ubiquitin. B) The HSF1 pathway consists of inactive HSF1 monomer that is bound by heat shock proteins from HSP90α and HSP70 families. HSF1 is negatively regulated by HSPs . During stress, the interaction is disrupted and HSF1 trimerizes and enters the nucleus to regulate the heat shock response genes . While the two pathways are largely distinct, they converge at the level of shared stimulus (e.g. electrophilic lipid peroxidation products) and mode of action (i.e. modification of redox-active cysteines that are regarded as molecular “switches”) .
